Organism: Homo sapiens
Source: UniProt family, family

Members (3):
1. POLR1A, POLR2A, POLR3A

Category: RNA polymerase beta' chain